KIT (Homo sapiens): relations recorded in PhosphoSitePlus

KIT changes the state of LAT2 [PMID 1374684, 1381348, 2466336, 2833705, 7543144, 7624799 and 117 more].
KIT controls phosphorylation of LAT2 [PMID 17993265, 21552520]; PHB1 [PMID 19238206, 22410782, 25575814, 25814448, 32169072]; SLA [PMID 19605366, 24284075].
KIT has its phosphorylation controlled by PRKCA [PMID 7509796, 7539802, 7693453, 9038210, 10377264, 12824176 and 5 more].
KIT has its state changed by PRKCA [PMID 7509796, 7520444, 7539802, 7693453, 9038210, 10377264 and 8 more].